tram1 (ZFIN:ZDB-GENE-021011-1)
GO-CAM causal activity model. Organism: Danio rerio.

Annotated activities:
- tram1 acts causally upstream of or within determination of heart left/right asymmetry [PMID 31075101]